MNXR191043: Fatty acid oxidation octanoyl CoA peroxisomal

Reaction: octanoyl-CoA (MNXM1093479) + 3 CoA (MNXM727276) + 3 O2 (MNXM735438) + 3 NAD(+) (MNXM8) + 3 H2O (WATER) = 3 NADH (MNXM10) + 4 acetyl-CoA (MNXM1104266) + 3 H(+) (MNXM1) + 3 H2O2 (MNXM732620)
Mass and charge balanced.

The same reaction in each source database:
- BiGG FAO80p (Fatty acid oxidation octanoyl CoA peroxisomal): 4 Acetyl-CoA + 3 Hydrogen peroxide + 3 H+ + 3 Nicotinamide adenine dinucleotide - reduced = 3 Coenzyme A + 3 H2O H2O + 3 Nicotinamide adenine dinucleotide + 3 O2 O2 + Octanoyl-CoA (n-C8:0CoA)
- ModelSEED rxn09462 (fatty acid oxidation (octanoyl-CoA), peroxisomal; FAO80p; fatty acid oxidation (octanoyl-CoA)): 3 H2O + 3 NAD + 3 O2 + 3 CoA + Octanoyl-CoA = 3 NADH + 4 Acetyl-CoA + 3 H2O2 + 3 H+
